3-dehydrosphinganinium(1+) (Homo sapiens): relations recorded in Recon X
The pairs below are inferred automatically from reactions and complexes. Any citations are for those, not for the pair itself.

3-dehydrosphinganinium(1+) is produced from L-serine; palmitoyl-CoA(4-).
3-dehydrosphinganinium(1+) is used to produce sphinganine(1+).